P4HB (Homo sapiens): relations recorded in Comparative Toxicogenomics Database
Gene-to-gene relations here were derived automatically, often by joining two papers through a shared chemical. They need not mean that one gene acts on the other.

P4HB changes the state of INS.
P4HB has its state changed by ATOX1 [PMID 14534351, 15359738, 32278528]; ATP7A [PMID 11350187, 14534351, 14985339, 15359738, 15467011, 15923132 and 6 more]; ATP7B [PMID 14534351, 15359738, 16549536, 24368744, 24522273, 32278528]; CA1 [PMID 14534351, 23720494]; CLDN3 [PMID 14534351, 15359738, 23053666]; CLDN4 [PMID 14534351, 15359738, 23053666]; EGF [PMID 1502195, 14534351]; FLOT1 [PMID 22669515, 25895662]; FLOT2 [PMID 22669515, 25895662]; HSPA1B [PMID 14534351, 16513158]; IFNA1 [PMID 14534351, 16005709]; IFNA13 [PMID 14534351, 16005709]; IFNG [PMID 14534351, 19306086]; IL1A [PMID 1502195, 9278552, 14534351]; IL1B [PMID 1502195, 14534351]; IL6 [PMID 14534351, 16513158, 20471814, 21333594]; LEP [PMID 10965932, 14534351]; MCOLN1 [PMID 14534351, 20864526]; MIR182 [PMID 14534351, 22045813]; MIR183 [PMID 14534351, 22045813]; MIR96 [PMID 14534351, 22045813]; MTHFR [PMID 14534351, 15359738, 24583748]; NBDY [PMID 14534351, 23720494]; NGB [PMID 14534351, 19154338]; PPCDC [PMID 14534351, 23720494].
P4HB has its state changed by PSEN1 [PMID 14534351, 21239495]; SCO1 [PMID 14534351, 15359738, 21563821]; SCO2 [PMID 14534351, 15359738, 21563821, 23345593]; SELENBP1 [PMID 14534351, 15359738, 23720494]; SLC11A2 [PMID 14534351, 19306086]; SLC30A1 [PMID 14534351, 18615482]; SLC30A2 [PMID 14534351, 17065149, 17126599, 17349999, 19494234, 19496757]; SLC30A3 [PMID 14534351, 17349999]; SLC30A5 [PMID 14534351, 17234632]; SLC30A8 [PMID 14534351, 16984975]; SLC31A1 [PMID 14534351, 15359738, 25594011, 32278528]; SLC31A2 [PMID 14534351, 15359738, 24522273]; SLC39A1 [PMID 11301334, 12888280, 14525987, 14534351, 15322118, 17126599 and 1 more]; SLC39A4 [PMID 12801924, 14534351, 14709598, 15322118, 17126599, 17202136]; SLC39A6 [PMID 12839489, 14534351, 17126599, 18272141]; SLC39A8 [PMID 14534351, 18390834]; SMIM1 [PMID 14534351, 15359738, 23720494]; TNF [PMID 7532385, 14534351, 16513158, 19306086]; TRPM7 [PMID 14534351, 30770447]; TRPV5 [PMID 14534351, 23968883]; TRPV6 [PMID 14534351, 21146870].
P4HB is affected by (+)-catechin [PMID 24763279]; (-)-epigallocatechin 3-gallate [PMID 31195006]; 1-chloro-2,4-dinitrobenzene; 17beta-estradiol [PMID 20823114]; 3,3',5,5'-tetrabromobisphenol A [PMID 30098271]; 4,4'-sulfonyldiphenol [PMID 31601247, 34186270]; 5-azacytidine [PMID 20823114]; 5-fluorouracil [PMID 32535746]; Arsenic [PMID 19818359]; Arsenic Trioxide [PMID 20458559]; Bisphenol B [PMID 34186270]; Copper; Enterolactone [PMID 19167446]; L-BMAA [PMID 27748814]; L-serine [PMID 28975502]; N(alpha)-methyl-L-tryptophan [PMID 31054353]; N-Phenylmaleimide [PMID 23384038]; Rosiglitazone [PMID 19556978]; Vanadium [PMID 19000753]; Zinc deficiency [PMID 22171008]; all-trans-retinoic acid [PMID 33167477]; allopurinol [PMID 32535746]; aristolochic acid A [PMID 33212167]; benzatropine [PMID 34122009]; benzo[a]pyrene [PMID 20106945, 22300585].
P4HB is affected by bis(2-ethylhexyl) phthalate [PMID 31163220]; bisphenol A [PMID 20219716, 21786754, 28273538, 30903817, 32145629, 34186270 and 2 more]; bisphenol F [PMID 34186270]; bucladesine [PMID 20823114]; cadmium atom [PMID 33040242, 34516972]; cadmium dichloride [PMID 23828170, 34516972]; chloropicrin [PMID 26352163, 28476498]; cisplatin [PMID 21924258]; copper(II) oxide [PMID 25470785]; copper(II) sulfate [PMID 19549813]; coumestrol [PMID 19167446]; cyclosporin A [PMID 20106945, 23308384, 23830897, 25047351, 25270620]; cylindrospermopsin [PMID 27494769]; doxorubicin [PMID 29385562]; indinavir [PMID 32535746]; indometacin [PMID 32535746]; ivermectin [PMID 32959892]; medroxyprogesterone acetate [PMID 20823114]; methylmercury compound [PMID 23920476]; motexafin gadolinium [PMID 16357179]; obeticholic acid [PMID 27939613]; phenobarbital [PMID 35881160]; phenylarsonous acid [PMID 23384038]; quercetin [PMID 15221776]; retinoid [PMID 28886987].
P4HB is affected by ribonucleotide; rifampicin [PMID 32535746]; sarin [PMID 19522546]; silicon dioxide [PMID 25895662]; sodium arsenite [PMID 15899475]; sulforaphane; sulindac [PMID 32535746]; thapsigargin [PMID 22378314, 29453283, 32535746]; troglitazone [PMID 32535746]; tunicamycin [PMID 15049342, 22378314, 28975502, 29453283, 32535746, 32740777]; valproic acid [PMID 29501571]; zinc acetate [PMID 16357179]; zoledronic acid [PMID 20977926].